SRPK1 (SRSF protein kinase 1)
Homo sapiens, PhosphoSitePlus kinase-substrate dataset

Notation: residue and position, then seven residues on each side, with modifiable residues in lower case

Substrates (4):
- RBM4 (RNA binding motif protein 4): S309 SyYGRDRsPLRRATA (in vitro)
- RBM8A (RNA binding motif protein 8A): S168 GGRRRsRsPDRRRR_ (in vitro); S166 RRGGRRRsRsPDRRR (in vitro)
- SRPK1 (SRSF protein kinase 1): S309 RPNKQEEsEsPVERP (in vivo and in vitro); S33 sEtQHRGsAPHsEsD (in vivo and in vitro); S587 LIVAGkYskEFFTKK in Pkinase (in vitro); T326 ENPPNKMtQEKLEEs (in vivo and in vitro)
- SRSF1 (serine and arginine rich splicing factor 1): S219 RsRsRsRsNsRsRsy (in vitro); S209 yGRsRsRsRsRsRsR (in vitro); S223 RsRsNsRsRsysPRR (in vitro); S215 RsRsRsRsRsRsNsR (in vitro); S207 PsyGRsRsRsRsRsR (in vitro); S225 RsNsRsRsysPRRsR (in vitro); S211 RsRsRsRsRsRsRsR (in vitro); S213 RsRsRsRsRsRsRsN (in vitro); S221 RsRsRsNsRsRsysP (in vitro); S217 RsRsRsRsRsNsRsR (in vitro); S227 NsRsRsysPRRsRGs (in vitro); S205 RsPsyGRsRsRsRsR (in vitro)
